A biochemical reaction

Equation
4'-Phosphooxetanocin A + H2O <=> Oxetanocin A + Orthophosphate

Compounds
  H2O (C00001, H2O)
  Orthophosphate (C00009, H3PO4)
  4'-Phosphooxetanocin A (C22952)
  Oxetanocin A (C22953)

The reaction described above: [(2S,3R,4R)-4-(6-aminopurin-9-yl)-3-(hydroxymethyl)oxetan-2-yl]methyl phosphate phosphohydrolase
KEGG reaction R13364

Enzymes
  4'-phosphooxetanocin A phosphatase (EC 3.1.3.112)
